Pausing and recovery of HIV elongation

Organism: Homo sapiens
Source: Reactome R-HSA-167290

After Pol II pauses by back tracking 2 -4 nuleotides on the HIV-1 template, elongation of the HIV-1 transcript resumes.

Part of: Transcription of the HIV genome

Steps in order:

1. 2-4 nt.backtracking of Pol II complex on the HIV-1 template leading to elongation pausing
Reaction: HIV-1 processive elongation complex -> HIV-1 paused processive elongation complex
Takes place in: nucleoplasm
Pol II pausing is believed to result from reversible backtracking of the Pol II enzyme complex by ~2 to 4 nucleotides. This leads to misaligned 3'-OH terminus that is unable to be an acceptor for the incoming NTPs in synthesis of next phosphodiester bond (reviewed by Shilatifard et al., 2003).
Where:
  HIV-1 processive elongation complex = complex of NTP(4-), Elongating HIV-1 transcript in processive Pol II mediated elongation, ELL, FACT complex, CTDP1, TCEA1, Elongin Complex, NELF complex, RNA Polymerase II holoenzyme complex (hyperphosphorylated):TFIIF complex, DSIF complex, P-TEFb complex
  NTP(4-) = nucleoside 5'-triphoshate(4-)
  FACT complex = complex of SUPT16H, SSRP1
  Elongin Complex = complex of Elongin B:C complex, Elongin A
  Elongin B:C complex = complex of EloB, EloC
  Elongin A = any of EloA, TCEB3B (ELOA2)
  NELF complex = complex of NELFB, NELFA, NELFE, NELFCD
  RNA Polymerase II holoenzyme complex (hyperphosphorylated):TFIIF complex = complex of p-POLR2, TFIIF
  p-POLR2 = complex of POLR2J, POLR2G, POLR2H, POLR2E, POLR2L, POLR2B, POLR2K, POLR2I, POLR2D, p-S2,S5(CTD)-POLR2A, POLR2F, POLR2C
  p-S2,S5(CTD)-POLR2A: with O-phospho-L-serine at 1843, O-phospho-L-serine at 1847, O-phospho-L-serine at 1850, O-phospho-L-serine at 1857, O-phospho-L-serine at 1861, O-phospho-L-serine at 1864, O-phospho-L-serine at 1868, O-phospho-L-serine at 1871, O-phospho-L-serine at 1875, O-phospho-L-serine at 1878, O-phospho-L-serine at 1882, O-phospho-L-serine at 1889, O-phospho-L-serine at 1892, O-phospho-L-serine at 1896, O-phospho-L-serine at 1899, O-phospho-L-serine at 1906, O-phospho-L-serine at 1910, O-phospho-L-serine at 1913, O-phospho-L-serine at 1917, O-phospho-L-serine at 1920, O-phospho-L-serine at 1924, O-phospho-L-serine at 1927, O-phospho-L-serine at 1931, O-phospho-L-serine at 1934
  TFIIF = complex of GTF2F2, GTF2F1
  DSIF complex = complex of SUPT4H1, p-SUPT5H
  p-SUPT5H: with phosphorylated residue
  P-TEFb complex = complex of CDK9, CCNT1,CCNT2,CCNK
  CCNT1,CCNT2,CCNK = any of CCNK, CCNT1, CCNT2
  HIV-1 paused processive elongation complex = complex of Elongating HIV-1 transcript in processive Pol II mediated elongation, ELL, FACT complex, CTDP1, TCEA1, Elongin Complex, NELF complex, RNA Polymerase II holoenzyme complex (hyperphosphorylated):TFIIF complex, DSIF complex, P-TEFb complex
References, PMID: 12676794
Follows, from another pathway: Limited elongation of the HIV-1 transcript (in Abortive elongation of HIV-1 transcript in the absence of Tat)
Followed by: step 2

2. Resumption of elongation of HIV-1 transcript after recovery from pausing
Reaction: HIV-1 paused processive elongation complex -> HIV-1 processive elongation complex
Takes place in: nucleoplasm
Recovery from pausing occurs spontaneously after a variable length of time as the enzyme spontaneously slides forward again. This renders the transcript's 3'-OH terminus realigned with the catalytic Mg2+ site of the enzyme. TFIIS is capable of excising the nascent transcript at 2 or 3 nucleotides upstream of the transcript's 3'-end to reinitiate processive elongation (reviewed by Shilatifard et al., 2003).
References, PMID: 12676794

Members (33): CCNK, CCNT1, CCNT2, CDK9, CTDP1, ELL, ELOA, ELOA2, ELOB, ELOC, GTF2F1, GTF2F2, NELFA, NELFB, NELFCD, NELFE, POLR2A, POLR2B, POLR2C, POLR2D, POLR2E, POLR2F, POLR2G, POLR2H, POLR2I, POLR2J, POLR2K, POLR2L, SSRP1, SUPT16H, SUPT4H1, SUPT5H, TCEA1